EC 1.1.1.21: aldose reductase (BRENDA) (part 11 of 17)
Reaction: alditol + NAD(P)+ = aldose + NAD(P)H + H+
Inhibitors (-) in Rattus norvegicus: 1-[4-benzoyl-1-(1-hydroxy-1H-pyrazol-4-yl)-1H-pyrrol-2-yl]-2,2,2-trifluoroethan-1-one (413fold selectivity for isoform ALR2 over ALR1) [Papastavrou 2017]; 2,2,2-trifluoro-1-[1-(1-hydroxy-1H-pyrazol-4-yl)-4-(3-methoxybenzoyl)-1H-pyrrol-2-yl]ethan-1-one (370fold selectivity for isoform ALR2 over ALR1) [Papastavrou 2017]; 2,2,2-trifluoro-1-[1-(1-hydroxy-1H-pyrazol-4-yl)-4-(4-methoxybenzoyl)-1H-pyrrol-2-yl]ethan-1-one (468fold selectivity for isoform ALR2 over ALR1) [Papastavrou 2017]; 2,2,2-trifluoro-1-[1-(1-hydroxy-1H-pyrazol-4-yl)-4-(4-phenoxybenzoyl)-1H-pyrrol-2-yl]ethan-1-one (190fold selectivity for isoform ALR2 over ALR1) [Papastavrou 2017]; 2,2,2-trifluoro-1-[1-(1-hydroxy-1H-pyrazol-4-yl)-4-[4-(methanesulfonyl)benzoyl]-1H-pyrrol-2-yl]ethan-1-one (775fold selectivity for isoform ALR2 over ALR1) [Papastavrou 2017]; 2,2,2-trifluoro-1-[1-(1-hydroxy-1H-pyrazol-4-yl)-4-[4-(methylsulfanyl)benzoyl]-1H-pyrrol-2-yl]ethan-1-one (650fold selectivity for isoform ALR2 over ALR1) [Papastavrou 2017]; 2,2,2-trifluoro-1-[4-(3-fluorobenzoyl)-1-(1-hydroxy-1H-pyrazol-4-yl)-1H-pyrrol-2-yl]ethan-1-one (339fold selectivity for isoform ALR2 over ALR1) [Papastavrou 2017]; 2,2,2-trifluoro-1-[4-(4-fluorobenzoyl)-1-(1-hydroxy-1H-pyrazol-4-yl)-1H-pyrrol-2-yl]ethan-1-one (858fold selectivity for isoform ALR2 over ALR1) [Papastavrou 2017]; gigantol (the binding of gigantol to aldose reductase is concentration-dependent and the maximum stoichiometric ratio of non-covalent bonding is 1:24.4. pH and temperature do not influence the interaction. Gigantol is protective against diabetic cataracts in rats induced by streptozotocin) [Yang 2019]; capsaicin (noncompetitive) [Alim 2017]; 3-O-caffeoylquinic acid [Lee 2017]; 2-(4-((Z)-5-(2,3-dichlorobenzylidene)4-oxo-2-thioxothiazolidin-3-yl)benzamido) acetic acid [Celestina 2019]; 2-(4-((Z)-5-(2-bromobenzylidene)-4-oxo-2-thioxothiazolidin-3-yl)benzamido)acetic acid [Celestina 2019]; 2-(4-((Z)-5-(2-chlorobenzylidene)4-oxo-2-thioxothiazolidin-3-yl)benzamido)aceticacid [Celestina 2019]; 2-(4-((Z)-5-(2-fluorobenzylidene)-4-oxo-2-thioxothiazolidin-3-yl)benzamido)acetic acid [Celestina 2019]; 2-(4-((Z)-5-(2-methoxybenzylidene)-4-oxo-2-thioxothiazolidin-3-yl)benzamido)acetic acid [Celestina 2019]; 2-(4-((Z)-5-(2-methylbenzylidene)4-oxo-2-thioxothiazolidin-3-yl)benzamido)acetic acid [Celestina 2019]; 2-(4-((Z)-5-(2-nitrobenzylidene)4-oxo-2-thioxothiazolidin-3-yl)benzamido)acetic acid [Celestina 2019]; 2-(4-((Z)-5-(3,4,5-trimethoxybenzylidene)4-oxo-2-thioxothiazolidin-3-yl)benzamido) acetic acid [Celestina 2019]
Inhibitors (-) in Rattus norvegicus: 2-(4-((Z)-5-(3-bromobenzylidene)4-oxo-2-thioxothiazolidin-3-yl)benzamido)acetic acid [Celestina 2019]; 2-(4-((Z)-5-(3-chlorobenzylidene)4-oxo-2-thioxothiazolidin-3-yl)benzamido)acetic acid [Celestina 2019]; 2-(4-((Z)-5-(3-fluorobenzylidene)-4-oxo-2-thioxothiazolidin-3-yl)benzamido)acetic acid [Celestina 2019]; 2-(4-((Z)-5-(3-methoxybenzylidene)-4-oxo-2-thioxothiazolidin-3yl)benzamido)acetic acid [Celestina 2019]; 2-(4-((Z)-5-(3-methylbenzylidene)4-oxo-2-thioxothiazolidin-3-yl)benzamido)acetic acid [Celestina 2019]; 2-(4-((Z)-5-(3-nitrobenzylidene)4-oxo-2-thioxothiazolidin-3-yl)benzamido)acetic acid [Celestina 2019]; 2-(4-((Z)-5-(4-bromobenzylidene)4-oxo-2-thioxothiazolidin-3-yl)benzamido)acetic acid [Celestina 2019]; 2-(4-((Z)-5-(4-chlorobenzylidene)4-oxo-2-thioxothiazolidin-3-yl)benzamido)acetic acid [Celestina 2019]; 2-(4-((Z)-5-(4-fluorobenzylidene)-4-oxo-2-thioxothiazolidin-3-yl)benzamido)acetic acid [Celestina 2019]; 2-(4-((Z)-5-(4-formylbenzylidene) 4-oxo-2-thioxothiazolidin-3-yl)benzamido)acetic acid [Celestina 2019]; 2-(4-((Z)-5-(4-methoxybenzylidene)4-oxo-2-thioxothiazolidin-3-yl)benzamido)acetic acid [Celestina 2019]; 2-(4-((Z)-5-(4-methylbenzylidene)4-oxo-2-thioxothiazolidin-3-yl)benzamido)acetic acid [Celestina 2019]; 2-(4-((Z)-5-(4-nitrobenzylidene)4-oxo-2-thioxothiazolidin-3-yl)benzamido)acetic acid [Celestina 2019]; 2-(4-((Z)-5-benzylidene-4-oxo-2-thioxothiazolidin-3-yl)benzamido)acetic acid [Celestina 2019]; 2-(4-(4-oxo-2-thioxothiazolidin-3-yl)benzamido)acetic acid (i.e. rhodanine-3-hippuric acid) [Celestina 2019]
Ki in Rattus norvegicus: 0.0088 mM for 1,2,7-trihydroxy-3,8-dimethoxy-6-methylanthracene-9,10-dione 2-O-beta-D-glucoside (pH 7.0, 37°C) [Jang 2007]; 0.0136 mM for 1,3,7-trihydroxy-2,8-dimethoxy-6-methylanthracene-9,10-dione (pH 7.0, 37°C) [Jang 2007]; 0.0159 mM for 1,3,8-trihydroxy-6-methylanthracene-9,10-dione (pH 7.0, 37°C) [Jang 2007]; 0.0241 mM for 3,3-Tetramethyleneglutaric acid (pH 7.0, 37°C) [Jang 2007]; 0.00033 mM for davallialactone (pH 6.2, 37°C) [Lee 2008a]; 0.00063 mM for ellagic acid (pH 6.2, 37°C) [Lee 2008a]; 0.00082 mM for hypholomine B (pH 6.2, 37°C) [Lee 2008a]; 0.0141 mM for 4-amino-N-(3,5-difluoro-4-hydroxyphenyl)benzenesulfonamide [Alexiou 2008]; 0.0155 mM for N-(3,5-difluoro-4-hydroxyphenyl)-4-methoxybenzenesulfonamide [Alexiou 2008]; 0.0329 mM for N-(3,5-difluoro-4-hydroxyphenyl)benzenesulfonamide [Alexiou 2008]; 0.0444 mM for N-(3,5-difluoro-4-hydroxyphenyl)-4-nitrobenzenesulfonamide [Alexiou 2008]; 0.000005 mM for zopolrestat (pH 6.2, 30°C, isoform ALR2) [Stefek 2008]; 0.0167 mM for (2-phenethyl-2,3,4,5-tetrahydro-1H-pyrido[4,3-b]indole-8-yl)-acetic acid (pH 6.2, 30°C, isoform ALR2) [Stefek 2008]; 0.0182 mM for (2-benzyl-2,3,4,5-tetrahydro-1H-pyrido[4,3-b]indole-8-yl)-acetic acid (pH 6.2, 30°C, isoform ALR2) [Stefek 2008]; 0.328 mM for (2-phenethyl-2,3,4,5-tetrahydro-1H-pyrido[4,3-b]indole-8-yl)-acetic acid (pH 7.2, 37°C, isoform ALR1) [Stefek 2008]; 3.081 mM for (2-benzyl-2,3,4,5-tetrahydro-1H-pyrido[4,3-b]indole-8-yl)-acetic acid (pH 7.2, 37°C, isoform ALR1) [Stefek 2008]; inhibition kinetics, overview [Zheng 2012a]; 0.00935 mM for tizoxanide (pH and temperature not specified in the publication) [Zheng 2012a]; 0.01355 mM for nitazoxanide (pH and temperature not specified in the publication) [Zheng 2012a]; 0.0089 mM for capsaicin (enzyme isolated from heart, pH 6.2, temperature not specified in the publication) [Alim 2017]; 0.267 mM for capsaicin (enzyme isolated from kidney, pH 6.2, temperature not specified in the publication) [Alim 2017]; 0.535 mM for capsaicin (enzyme isolated from liver, pH 6.2, temperature not specified in the publication) [Alim 2017]; 0.597 mM for capsaicin (enzyme isolated from brain, pH 6.2, temperature not specified in the publication) [Alim 2017]
IC50 in Rattus norvegicus: 0.000003 mM for 6-(5-fluoro-3-methylbenzofuran-2-sulfonyl)-2H-pyridazin-3-one (IC50: 3 nM) [Mylari 2005]; 0.000004 mM for zopolrestat (IC50: 4 nM) [Mylari 2005]; 0.000005 mM for 6-(5-trifluoromethyl-3-methylbenzofuran-2-sulfonyl)-2H-pyridazin-3-one (IC50: 5 nM) [Mylari 2005]; 0.000006 mM for 6-(5-chloro-3-ethylbenzofuran-2-sulfonyl)-2H-pyridazin-3-one (IC50: 6 nM) [Mylari 2005]; 0.000013 mM for 6-(3,5-dimethylbenzofuran-2-sulfonyl)-2H-pyridazin-3-one (IC50: 13 nM) [Mylari 2005]; 0.000023 mM for 6-(3-phenylbenzofuran-2-sulfonyl)-2H-pyridazin-3-one (IC50: 23 nM) [Mylari 2005]; 0.000025 mM for 6-(5-chlorobenzofuran-2-sulfonyl)-2H-pyridazin-3-one (IC50: 25 nM) [Mylari 2005]; 0.000026 mM for 6-(2-chloro-6-fluorophenylmethanesulfonyl)-2H-pyridazin-3-one (IC50: 26 nM) [Mylari 2005]; 0.000034 mM for 6-(5-chloro-3-phenylbenzofuran-2-sulfonyl)-2H-pyridazin-3-one (IC50: 34 nM) [Mylari 2005]; 0.000035 mM for 6-(2,3-dichlorophenylmethanesulfonyl)-2H-pyridazin-3-one (IC50: 35 nM) [Mylari 2005]; 0.000044 mM for 6-(2-fluoro-3-trifluoromethylphenylmethanesulfonyl)-2H-pyridazin-3-one (IC50: 44 nM) [Mylari 2005]; 0.000049 mM for 6-(3-[4-fluorophenyl]benzofuran-2-sulfonyl)-2H-pyridazin-3-one (IC50: 49 nM) [Mylari 2005]; 0.00005 mM for 6-(2,6-dichlorobenzenesulfonyl)-2H-pyridazin-3-one (IC50: 50 nM) [Mylari 2005]; 0.000052 mM for 6-(2,6-dichlorophenylmethanesulfonyl)-2H-pyridazin-3-one (IC50: 52 nM) [Mylari 2005]; 0.000054 mM for 6-(2-fluoro-3-chlorophenylmethanesulfonyl)-2H-pyridazin-3-one (IC50: 54 nM) [Mylari 2005]; 0.000055 mM for 6-(2,3-dichlorobenzenesulfonyl)-2H-pyridazin-3-one (IC50: 55 nM) [Mylari 2005]; 0.000055 mM for 8-phenylsulfonylphthalazin-2H-3-one (IC50: 55 nM) [Mylari 2005]; 0.000055 mM for 6-(5-chloro-3-methylbenzothiophene-2-sulfonyl)-2H-pyridazin-3-one (IC50: 55 nM) [Mylari 2005]; 0.000072 mM for 6-(3-trifluoromethylphenylmethanesulfonyl)-2H-pyridazin-3-one (IC50: 72 nM) [Mylari 2005]; 0.000073 mM for 6-(2,5-dichlorobenzenesulfonyl)-2H-pyridazin-3-one (IC50: 73 nM) [Mylari 2005]; 0.000087 mM for 6-(5,7-dichlorobenzofuran-2-sulfonyl)-2H-pyridazin-3-one (IC50: 87 nM) [Mylari 2005]; 0.000092 mM for 6-(5-chloro-3-isopropylbenzofuran-2-sulfonyl)-2H-pyridazin-3-one (IC50: 92 nM) [Mylari 2005]; 0.000118 mM for 6-(2-chlorophenylmethanesulfonyl)-2H-pyridazin-3-one (IC50: 118 nM) [Mylari 2005]; 0.00014 mM for sorbinil (IC50: 140 nM) [Mylari 2005]; 0.00014 mM for 6-(4-bromo-2-fluorobenzenesulfonyl)-2H-pyridazin-3-one (IC50: 140 nM) [Mylari 2005]
IC50 in Rattus norvegicus: 0.00014 mM for 6-(3-methylbenzofuran-2-sulfonyl)-2H-pyridazin-3-one (IC50: 140 nM) [Mylari 2005]; 0.00015 mM for 6-(alpha-naphthylmethylbenzenesulfonyl)-2H-pyridazin-3-one (IC50: 150 nM) [Mylari 2005]; 0.00015 mM for 6-(benzofuran-2-sulfonyl)-2H-pyridazin-3-one (IC50: 150 nM) [Mylari 2005]; 0.00016 mM for 6-(5-methylbenzothiophene-2-sulfonyl)-2H-pyridazin-3-one (IC50: 160 nM) [Mylari 2005]; 0.00017 mM for 6-(2-chlorobenzenesulfonyl)-2H-pyridazin-3-one (IC50: 170 nM) [Mylari 2005]; 0.000175 mM for 6-(3-trifluoromethylbenzenesulfonyl)-2H-pyridazin-3-one (IC50: 175 nM) [Mylari 2005]; 0.00018 mM for 6-(benzothiophene-2-sulfonyl)-2H-pyridazin-3-one (IC50: 180 nM) [Mylari 2005]; 0.00019 mM for 6-(2,4-dichlorobenzenesulfonyl)-2H-pyridazin-3-one (IC50: 190 nM) [Mylari 2005]; 0.00019 mM for 6-(6-chloro-3-methylbenzofuran-2-sulfonyl)-2H-pyridazin-3-one (IC50: 190 nM) [Mylari 2005]; 0.0002 mM for 6-(5,7-dichloroindole-2-sulfonyl)-2H-pyridazin-3-one (IC50: 200 nM) [Mylari 2005]; 0.00021 mM for 6-(2-bromobenzenesulfonyl)-2H-pyridazin-3-one (IC50: 210 nM) [Mylari 2005]; 0.00023 mM for 6-(5-methoxybenzofuran-2-sulfonyl)-2H-pyridazin-3-one (IC50: 230 nM) [Mylari 2005]; 0.00024 mM for 6-(3-chlorobenzenesulfonyl)-2H-pyridazin-3-one (IC50: 240 nM) [Mylari 2005]; 0.000257 mM for 6-(2,3-difluorophenylmethanesulfonyl)-2H-pyridazin-3-one (IC50: 257 nM) [Mylari 2005]; 0.00028 mM for 6-(2-chloro-4-fluorobenzenesulfonyl)-2H-pyridazin-3-one (IC50: 280 nM) [Mylari 2005]; 0.00035 mM for 6-(4-bromobenzenesulfonyl)-2H-pyridazin-3-one (IC50: 350 nM) [Mylari 2005]; 0.00036 mM for 6-(4-trifluoromethylbenzenesulfonyl)-2H-pyridazin-3-one (IC50: 360 nM) [Mylari 2005]; 0.00036 mM for 6-(beta-naphthylmethylbenzenesulfonyl)-2H-pyridazin-3-one (IC50: 360 nM) [Mylari 2005]; 0.00038 mM for 6-(4-chlorobenzenesulfonyl)-2H-pyridazin-3-one (IC50: 380 nM) [Mylari 2005]; 0.00039 mM for 6-(2,3-difluorobenzenesulfonyl)-2H-pyridazin-3-one (IC50: 390 nM) [Mylari 2005]; 0.000422 mM for 6-(2-fluorophenylmethanesulfonyl)-2H-pyridazin-3-one (IC50: 422 nM) [Mylari 2005]; 0.00045 mM for 6-(7-chloroindole-2-sulfonyl)-2H-pyridazin-3-one (IC50: 450 nM) [Mylari 2005]; 0.00045 mM for 6-(benzothiazole-2-sulfonyl)-2H-pyridazin-3-one (IC50: 450 nM) [Mylari 2005]; 0.000474 mM for 6-(4-fluorobenzenesulfonyl)-2H-pyridazin-3-one (IC50: 474 nM) [Mylari 2005]; 0.0005 mM for 6-(2-trifluoromethylphenylmethanesulfonyl)-2H-pyridazin-3-one (IC50: 500 nM) [Mylari 2005]; 0.00054 mM for 6-(2-fluorobenzenesulfonyl)-2H-pyridazin-3-one (IC50: 540 nM) [Mylari 2005]
IC50 in Rattus norvegicus: 0.00059 mM for 6-(indole-2-sulfonyl)-2H-pyridazin-3-one (IC50: 590 nM) [Mylari 2005]; 0.000645 mM for 6-(6-chloroindole-2-sulfonyl)-2H-pyridazin-3-one (IC50: 645 nM) [Mylari 2005]; 0.000667 mM for 6-(2-fluoro-4-bromophenylmethanesulfonyl)-2H-pyridazin-3-one (IC50: 667 nM) [Mylari 2005]; 0.00087 mM for 6-(2,4-difluorobenzenesulfonyl)-2H-pyridazin-3-one (IC50: 870 nM) [Mylari 2005]; 0.001 mM for 6-(5-chloro-3-methylbenzofuran-2-sulfonyl)-2H-pyridazin-3-one (IC50: 0.001 mM) [Mylari 2005]; 0.0011 mM for 6-(5-chloroindole-2-sulfonyl)-2H-pyridazin-3-one (IC50: 0.0011 mM) [Mylari 2005]; 0.0014 mM for 6-(6-fluoroindole-2-sulfonyl)-2H-pyridazin-3-one (IC50: 0.0014 mM) [Mylari 2005]; 0.002 mM for 6-(4-methoxybenzenesulfonyl)-2H-pyridazin-3-one (IC50: 0.002 mM) [Mylari 2005]; 0.0022 mM for 6-(biphenyl-2-sulfonyl)-2H-pyridazin-3-one (IC50: 0.0022 mM) [Mylari 2005]; 0.0038 mM for 6-(5,6-methylenedioxyindole-2-sulfonyl)-2H-pyridazin-3-one (IC50: 0.0038 mM) [Mylari 2005]; 0.00014 mM for 2-carboxymethyl-1,3,3-trioxo-1,2-dihydronaphtho[1,2-d]isothiazole-4-carboxylic acid (IC50: 140 nM, binding structure analysis) [Da Settimo 2005b]; 0.00055 mM for 2-carboxymethyl-1,3,3-trioxo-1,2-dihydronaphtho[1,2-d]isothiazole-4-carboxylic acid carboxymethyl ester (IC50: 550 nM, binding structure analysis) [Da Settimo 2005b]; 0.01 mM for (1,3,3-trioxo-1,2-dihydronaphtho[1,2-d]isothiazol-2-yl)acetic acid (IC50: 0.010 mM) [Da Settimo 2005b]; 0.068 mM for 2-benzyl-1,3,3-trioxo-1,2-dihydronaphtho[1,2-d]isothiazole-4-carboxylic acid (IC50: 0.068 mM) [Da Settimo 2005b]; 0.088 mM for 2-methyl-1,3,3-trioxo-1,2-dihydronaphtho[1,2-d]isothiazole-4-carboxylic acid (IC50: 0.088 mM) [Da Settimo 2005b]; 0.1 mM for 2-benzyl-1,3,3-trioxo-1,2-dihydronaphtho[1,2-d]isothiazole-4-carboxylic acid (IC50: 0.10 mM) [Da Settimo 2005b]; 0.1 mM for (9-amino-1,3,3-trioxo-1,2-dihydronaphtho[1,2-d]isothiazol-2-yl)acetic acid (IC50: 0.10 mM) [Da Settimo 2005b]; 0.1 mM for (6-amino-1,3,3-trioxo-1,2-dihydronaphtho[1,2-d]isothiazol-2-yl)acetic acid (IC50: 0.10 mM) [Da Settimo 2005b]; 0.18 mM for (6-nitro-1,3,3-trioxo-1,2-dihydronaphtho[1,2-d]isothiazol-2-yl)acetic acid (IC50: 0.180 mM) [Da Settimo 2005b]; 0.19 mM for (9-nitro-1,3,3-trioxo-1,2-dihydronaphtho[1,2-d]isothiazol-2-yl)acetic acid (IC50: 0.190 mM) [Da Settimo 2005b]; 0.000261 mM for (2,4-dioxo-5-[(6-nitro-4-oxo-4H-chromen-3-yl)methylene]-1,3-thiazolidine-3-yl)acetic acid (pH 6.2, 37°C) [Bozdag-Duendar 2008]; 0.000522 mM for (2,4-dioxo-5-[(6-isopropyl-4-oxo-4H-chromen-3-yl)methylene]-1,3-thiazolidine-3-yl) acetic acid (pH 6.2, 37°C) [Bozdag-Duendar 2008]
IC50 in Rattus norvegicus: 0.000678 mM for (2,4-dioxo-5-[(6,8-dimethyl-4-oxo-4H-chromen-3-yl)methylene]-1,3-thiazolidine-3-yl) acetic acid (pH 6.2, 37°C) [Bozdag-Duendar 2008]; 0.000805 mM for (2,4-dioxo-5-[(6-methyl-4-oxo-4H-chromen-3-yl)methylene]-1,3-thiazolidine-3-yl)acetic acid (pH 6.2, 37°C) [Bozdag-Duendar 2008]; 0.000944 mM for 5-[(6-methyl-4-oxo-4H-chromen-3-yl)methylene]thiazolidine-2,4-dione (pH 6.2, 37°C) [Bozdag-Duendar 2008]; 0.000955 mM for 5-[(6-isopropyl-4-oxo-4H-chromen-3-yl)methylene]thiazolidine-2,4-dione (pH 6.2, 37°C) [Bozdag-Duendar 2008]; 0.000432 mM for (5E)-5-[4-(4-oxo-4H-chromen-2-yl)benzylidene]-1,3-thiazolidine-2,4-dione (pH 6.2, 37°C) [Das-Evcimen 2008]; 0.000432 mM for 5-[4-(4-oxo-4H-chromen-2-yl)benzyl]-1,3-thiazolidine-2,4-dione (pH 6.2, 37°C) [Das-Evcimen 2008]; 0.000643 mM for 5-[(4-oxo-2-phenyl-4H-chromen-6-yl)methyl]-1,3-thiazolidine-2,4-dione (pH 6.2, 37°C) [Das-Evcimen 2008]; 0.000683 mM for (5Z)-5-[(4-oxo-2-phenyl-4H-chromen-6-yl)methylidene]-1,3-thiazolidine-2,4-dione (pH 6.2, 37°C) [Das-Evcimen 2008]; 0.000687 mM for 5-[3-(4-oxo-4H-chromen-2-yl)benzyl]-1,3-thiazolidine-2,4-dione (pH 6.2, 37°C) [Das-Evcimen 2008]; 0.000075 mM for epalrestat (37°C, pH 7.0) [Wang 2007]; 0.00049 mM for (2Z)-3-(3,4-dihydroxyphenyl)-2-[(4-methylphenyl)carbonyl]prop-2-enoic acid (37°C, pH 7.0) [Wang 2007]; 0.00795 mM for (2Z)-3-(3-methoxyphenyl)-2-[(4-methylphenyl)carbonyl]prop-2-enoic acid (37°C, pH 7.0) [Wang 2007]; 0.0188 mM for quercetin (in 100 mM sodium phosphate buffer (pH 6.2)) [Jung 2008a]; 0.1 mM for epiberberine (in 100 mM sodium phosphate buffer (pH 6.2)) [Jung 2008a]; 0.1184 mM for coptisine (in 100 mM sodium phosphate buffer (pH 6.2)) [Jung 2008a]; 0.1401 mM for groenlandicine (in 100 mM sodium phosphate buffer (pH 6.2)) [Jung 2008a]; 0.00003 mM for (4-oxo-3-{[5-(trifluoromethyl)-1,3-benzothiazol-2-yl]methyl}-3,4-dihydrophthalazin-1-yl)acetic acid (in 0.1 M potassium phosphate, pH 7.4) [Endo 2009b]; 0.0006 mM for minalrestat (in 0.1 M potassium phosphate, pH 7.4) [Endo 2009b]; 0.0008 mM for Tolrestat (in 0.1 M potassium phosphate, pH 7.4) [Endo 2009b]; 0.0008 mM for benzbromarone (in 0.1 M potassium phosphate, pH 7.4) [Endo 2009b]; 0.0032 mM for Hexestrol (in 0.1 M potassium phosphate, pH 7.4) [Endo 2009b]; 0.0068 mM for myricetin (in 0.1 M potassium phosphate, pH 7.4) [Endo 2009b]; 0.0085 mM for fidarestat (in 0.1 M potassium phosphate, pH 7.4) [Endo 2009b]; 0.01 mM for daidzein (in 0.1 M potassium phosphate, pH 7.4) [Endo 2009b]
IC50 in Rattus norvegicus: 0.025 mM for zearalenone (in 0.1 M potassium phosphate, pH 7.4) [Endo 2009b]; 0.03 mM for sorbinil (in 0.1 M potassium phosphate, pH 7.4) [Endo 2009b]; D-mannitol IC50: above 0.1 mg/ml, 2,5-dihydrobenzoic acid IC50: 0.0359 mg/ml, delphinidin 3-O-beta-galactopyranoside-3',5'-di-O-beta-glucopyranoside IC50: 0.00123 mg/ml, delphinidin 3-O-beta-galactopyranoside IC50: 0.00023 mg/ml, methanolic and ethanolic extracts of Litchi chinensis fruits are potent inhibitors with IC50 values of 0.0036 and 0.0003 mg/ml, respectively [Lee 2009]; 0.0114 mM for palbinone (IC50 above 0.05 mM, in 135 mM Na/K phosphate buffer (pH 7.0), 100 mM Li2SO4, at 37°C) [Ha 2009]; 0.0288 mM for 30-norhederagenin (IC50 above 0.05 mM, in 135 mM Na/K phosphate buffer (pH 7.0), 100 mM Li2SO4, at 37°C) [Ha 2009]; 0.0318 mM for 3,3-Tetramethyleneglutaric acid (IC50 above 0.05 mM, in 135 mM Na/K phosphate buffer (pH 7.0), 100 mM Li2SO4, at 37°C) [Ha 2009]; 0.0362 mM for 4-O-butylpaeoniflorin (in 135 mM Na/K phosphate buffer (pH 7.0), 100 mM Li2SO4, at 37°C) [Ha 2009]; 0.0446 mM for galloylpaeoniflorin (IC50 above 0.05 mM, in 135 mM Na/K phosphate buffer (pH 7.0), 100 mM Li2SO4, at 37°C) [Ha 2009]; 0.05 mM for paeonol (IC50 above 0.05 mM, in 135 mM Na/K phosphate buffer (pH 7.0), 100 mM Li2SO4, at 37°C) [Ha 2009]; 0.05 mM for 8-O-benzoylpaeonidanin (IC50 above 0.05 mM, in 135 mM Na/K phosphate buffer (pH 7.0), 100 mM Li2SO4, at 37°C) [Ha 2009]; 0.05 mM for 5-hydroxy-3S-hydroxymethyl-6-methyl-2,3-dihydrobenzofuran (IC50 above 0.05 mM, in 135 mM Na/K phosphate buffer (pH 7.0), 100 mM Li2SO4, at 37°C) [Ha 2009]; 0.05 mM for paeoniflorin (IC50 above 0.05 mM, in 135 mM Na/K phosphate buffer (pH 7.0), 100 mM Li2SO4, at 37°C) [Ha 2009]; 0.05 mM for benzoylpaeoniflorin (IC50 above 0.05 mM, in 135 mM Na/K phosphate buffer (pH 7.0), 100 mM Li2SO4, at 37°C) [Ha 2009]; 0.05 mM for oxypaeoniflorin (IC50 above 0.05 mM, in 135 mM Na/K phosphate buffer (pH 7.0), 100 mM Li2SO4, at 37°C) [Ha 2009]; 0.05 mM for nudanpinoside H (IC50 above 0.05 mM, in 135 mM Na/K phosphate buffer (pH 7.0), 100 mM Li2SO4, at 37°C) [Ha 2009]; 0.05 mM for alpha-benzoyloxypaeoniflorin (IC50 above 0.05 mM, in 135 mM Na/K phosphate buffer (pH 7.0), 100 mM Li2SO4, at 37°C) [Ha 2009]; 0.05 mM for beta-benzoyloxypaeoniflorin (IC50 above 0.05 mM, in 135 mM Na/K phosphate buffer (pH 7.0), 100 mM Li2SO4, at 37°C) [Ha 2009]; 0.05 mM for paeoniflorigenone (IC50 above 0.05 mM, in 135 mM Na/K phosphate buffer (pH 7.0), 100 mM Li2SO4, at 37°C) [Ha 2009]
IC50 in Rattus norvegicus: 0.05 mM for 6-methoxypaeoniflorigenone (IC50 above 0.05 mM, in 135 mM Na/K phosphate buffer (pH 7.0), 100 mM Li2SO4, at 37°C) [Ha 2009]; 0.05 mM for paeonolide (IC50 above 0.05 mM, in 135 mM Na/K phosphate buffer (pH 7.0), 100 mM Li2SO4, at 37°C) [Ha 2009]; 0.05 mM for paeonoside (IC50 above 0.05 mM, in 135 mM Na/K phosphate buffer (pH 7.0), 100 mM Li2SO4, at 37°C) [Ha 2009]; 0.05 mM for apiopaeonoside (IC50 above 0.05 mM, in 135 mM Na/K phosphate buffer (pH 7.0), 100 mM Li2SO4, at 37°C) [Ha 2009]; 0.00095 mM for desmethylanhydroicaritin [Jung 2008b]; 0.00213 mM for kurarinol [Jung 2008b]; 0.00299 mM for kurarinone [Jung 2008b]; 0.00363 mM for (2S)-3beta,7,4'-trihydroxy-5-methoxy-8-(gamma,gamma-dimethylallyl)-flavanone [Jung 2008b]; 0.00377 mM for (2S)-2'-methoxykurarinone [Jung 2008b]; 0.0038 mM for 8-lavandulylkaempferol [Jung 2008b]; 0.00773 mM for quercetin [Jung 2008b]; 0.00774 mM for kushenol E [Jung 2008b]; 0.0223 mM for puerariafuran (pH 7.0, 37°C) [Kim 2010]; 0.0018 mM for semilicoisoflavone B (pH 7.0, 37°C) [Lee 2010]; 0.002 mM for liquiritigenin (pH 7.0, 37°C) [Lee 2010]; 0.0025 mM for quercetin (pH 7.0, 37°C) [Lee 2010]; 0.0034 mM for isoliquiritigenin (pH 7.0, 37°C) [Lee 2010]; 0.0285 mM for 3-(2,4-dihydroxyphenyl)-5-hydroxy-7-methoxy-6-(3-methylbut-2-en-1-yl)-4H-chromen-4-one (pH 7.0, 37°C) [Lee 2010]; 0.0427 mM for 4-[7-hydroxy-5-methoxy-6-(3-methylbut-2-en-1-yl)-2H-chromen-3-yl]benzene-1,3-diol (pH 7.0, 37°C) [Lee 2010]; 0.0624 mM for 4-[5,7-dimethoxy-6-(3-methylbut-2-en-1-yl)-2H-chromen-3-yl]benzene-1,3-diol (pH 7.0, 37°C) [Lee 2010]; 0.0963 mM for (2E)-3-[4-hydroxy-2-methoxy-5-(2-methylbut-3-en-2-yl)phenyl]-1-(4-hydroxyphenyl)prop-2-en-1-one (pH 7.0, 37°C) [Lee 2010]; 0.0995 mM for 3-[3,4-dihydroxy-5-(3-methylbut-2-en-1-yl)phenyl]-5,7-dihydroxy-6-(3-methylbut-2-en-1-yl)-4H-chromen-4-one (pH 7.0, 37°C) [Lee 2010]; 0.0014 mM for epalrestat (ALR2, pH not specified in the publication, temperature not specified in the publication) [Kato 2010]; 0.0024 mM for 7-hydroxy-4-phenylcoumarin (ALR1, pH not specified in the publication, temperature not specified in the publication) [Kato 2010]; 0.0096 mM for 6,7-dihydroxy-4-phenylcoumarin (ALR2, pH not specified in the publication, temperature not specified in the publication) [Kato 2010]; 0.0125 mM for epalrestat (ALR1, pH not specified in the publication, temperature not specified in the publication) [Kato 2010]; 0.021 mM for 7-hydroxylcoumarinyl-4-acetic acid (ALR1, pH not specified in the publication, temperature not specified in the publication) [Kato 2010]
IC50 in Rattus norvegicus: 0.023 mM for 7-hydroxycoumarin (ALR1, pH not specified in the publication, temperature not specified in the publication) [Kato 2010]; 0.0245 mM for 7-hydroxy-4-methylcoumarin (ALR1, pH not specified in the publication, temperature not specified in the publication) [Kato 2010]; 0.0365 mM for 6,7-dihydroxycoumarin (ALR2, pH not specified in the publication, temperature not specified in the publication) [Kato 2010]; 0.037 mM for 7-hydroxy-4-phenylcoumarin (ALR2, pH not specified in the publication, temperature not specified in the publication) [Kato 2010]; 0.038 mM for 6,7-dihydroxy-4-methylcoumarin (ALR2, pH not specified in the publication, temperature not specified in the publication) [Kato 2010]; 0.045 mM for 4-Hydroxycoumarin (ALR2, pH not specified in the publication, temperature not specified in the publication) [Kato 2010]; 0.046 mM for 7-hydroxy-6-methoxycoumarin (ALR2, pH not specified in the publication, temperature not specified in the publication) [Kato 2010]; 0.053 mM for 7-hydroxylcoumarin-4-acetic acid (ALR2, pH not specified in the publication, temperature not specified in the publication) [Kato 2010]; 0.056 mM for 6-hydroxy-7-methoxycoumarin (ALR1, pH not specified in the publication, temperature not specified in the publication) [Kato 2010]; 0.062 mM for 3-hydroxycoumarin (ALR1, pH not specified in the publication, temperature not specified in the publication) [Kato 2010]; 0.063 mM for 7-hydroxylcoumarin-4-acetic acid (ALR1, pH not specified in the publication, temperature not specified in the publication) [Kato 2010]; 0.064 mM for 6,7-dihydroxy-4-methylcoumarin (ALR1, pH not specified in the publication, temperature not specified in the publication) [Kato 2010]; 0.066 mM for 6,7-dihydroxy-4-phenylcoumarin (ALR1, pH not specified in the publication, temperature not specified in the publication) [Kato 2010]; 0.067 mM for 6,7-dihydroxycoumarin (ALR1, pH not specified in the publication, temperature not specified in the publication) [Kato 2010]; 0.0675 mM for 7-methoxycoumarin (ALR1, pH not specified in the publication, temperature not specified in the publication) [Kato 2010]; 0.074 mM for 7-hydroxy-6-methoxycoumarin (ALR1, pH not specified in the publication, temperature not specified in the publication) [Kato 2010]; 0.086 mM for 7-hydroxycoumarin (ALR2, pH not specified in the publication, temperature not specified in the publication) [Kato 2010]; 0.09 mM for 7-hydroxy-4-methylcoumarin (ALR2, pH not specified in the publication, temperature not specified in the publication) [Kato 2010]
IC50 in Rattus norvegicus: 0.101 mM for 6-hydroxy-7-methoxycoumarin (ALR2, pH not specified in the publication, temperature not specified in the publication) [Kato 2010]; 0.131 mM for 7-methoxycoumarin (ALR2, pH not specified in the publication, temperature not specified in the publication) [Kato 2010]; 0.142 mM for 7-hydroxylcoumarinyl-4-acetic acid (ALR2, pH not specified in the publication, temperature not specified in the publication) [Kato 2010]; 0.156 mM for 6-hydroxycoumarin (ALR2, pH not specified in the publication, temperature not specified in the publication) [Kato 2010]; 0.171 mM for 6-hydroxycoumarin (ALR1, pH not specified in the publication, temperature not specified in the publication) [Kato 2010]; 0.172 mM for 3-hydroxycoumarin (ALR2, pH not specified in the publication, temperature not specified in the publication) [Kato 2010]; 0.4 mM for 4-Hydroxycoumarin (ALR1, pH not specified in the publication, temperature not specified in the publication) [Kato 2010]; 0.4 mM for coumarin (ALR2, pH not specified in the publication, temperature not specified in the publication) [Kato 2010]; 0.5 mM for coumarin (ALR1, pH not specified in the publication, temperature not specified in the publication) [Kato 2010]; 0.00025 mM for sorbinil (pH 7.2, temperature not specified in the publication) [Pegklidou 2010]; 0.002 mM for 2-(3-benzoyl-1H-pyrrol-1-yl)acetic acid (pH 7.2, temperature not specified in the publication) [Pegklidou 2010]; 0.006 mM for 4-(3-benzoyl-1H-pyrrol-1-yl)butanoic acid (pH 7.2, temperature not specified in the publication) [Pegklidou 2010]; 0.0097 mM for 3-(3-benzoyl-1H-pyrrol-1-yl)propanoic acid (pH 7.2, temperature not specified in the publication) [Pegklidou 2010]; 0.018 mM for (1-(2H-tetrazole-5-yl)-1H-pyrrol-3-yl)(phenyl)-methanone (pH 7.2, temperature not specified in the publication) [Pegklidou 2010]; 0.02 mM for (1-(2H-tetrazole-5-yl)-1H-pyrrol-2-yl)(phenyl)-methanone (pH 7.2, temperature not specified in the publication) [Pegklidou 2010]; 0.0501 mM for Valproic acid (pH 7.2, temperature not specified in the publication) [Pegklidou 2010]; 0.0182 mM for (2-benzyl-2,3,4,5-tetrahydro-1H-pyrido[4,3-b]indol-8-yl)-acetic acid (pH and temperature not specified in the publication) [Stefek 2011]; 0.00000143 mM for epalrestat (pH 6.2, 30°C, ALR2) [Yang 2012]; 0.00000163 mM for 2-(6-bromo-3-(4-bromophenoxy)-2-oxoquinoxalin-1(2H)-yl)acetic acid (pH 6.2, 30°C, ALR2) [Yang 2012]; 0.00000243 mM for 2-(3-(4-bromophenoxy)-6-chloro-2-oxoquinoxalin-1(2H)-yl)acetic acid (pH 6.2, 30°C, ALR2) [Yang 2012]
IC50 in Rattus norvegicus: 0.00000431 mM for 2-(6-bromo-3-(4-fluorophenoxy)-2-oxoquinoxalin-1(2H)-yl)acetic acid (pH 6.2, 30°C, ALR2) [Yang 2012]; 0.0000047 mM for 2-(7-bromo-3-(4-bromo-2-fluorophenoxy)-2-oxoquinoxalin-1(2H)-yl)acetic acid (pH 6.2, 30°C, ALR2) [Yang 2012]; 0.00000504 mM for 2-(6-chloro-3-(4-fluorophenoxy)-2-oxoquinoxalin-1(2H)-yl)acetic acid (pH 6.2, 30°C, ALR2) [Yang 2012]; 0.0000063 mM for 2-(7-bromo-3-(4-fluorophenoxy)-2-oxoquinoxalin-1(2H)-yl)acetic acid (pH 6.2, 30°C, ALR2) [Yang 2012]; 0.0000114 mM for 2-(3-(4-bromophenoxy)-7-fluoro-2-oxoquinoxalin-1(2H)-yl)acetic acid (pH 6.2, 30°C, ALR2) [Yang 2012]; 0.0000191 mM for 2-(7-fluoro-3-(4-fluorophenoxy)-2-oxoquinoxalin-1(2H)-yl)acetic acid (pH 6.2, 30°C, ALR2) [Yang 2012]; 0.0000226 mM for 2-(3-(4-bromo-2-fluorophenoxy)-7-fluoro-2-oxoquinoxalin-1(2H)-yl)acetic acid (pH 6.2, 30°C, ALR2) [Yang 2012]; 0.0000273 mM for 2-(3-(4-bromophenoxy)-2-oxoquinoxalin-1(2H)-yl)acetic acid (pH 6.2, 30°C, ALR2) [Yang 2012]; 0.0000328 mM for 2-(3-(4-fluorophenoxy)-2-oxoquinoxalin-1(2H)-yl)acetic acid (pH 6.2, 30°C, ALR2) [Yang 2012]; 0.000033 mM for 2-(3-(4-bromophenoxy)-7-chloro-2-oxoquinoxalin-1(2H)-yl)acetic acid (pH 6.2, 30°C, ALR2) [Yang 2012]; 0.0000356 mM for 2-(3-(4-bromo-2-fluorophenoxy)-7-chloro-2-oxoquinoxalin-1(2H)-yl)acetic acid (pH 6.2, 30°C, ALR2) [Yang 2012]; 0.0000382 mM for 2-(6-bromo-3-(4-bromo-2-fluorophenoxy)-2-oxoquinoxalin-1(2H)-yl)acetic acid (pH 6.2, 30°C, ALR2) [Yang 2012]; 0.0000423 mM for 2-(7-chloro-3-(4-fluorophenoxy)-2-oxoquinoxalin-1(2H)-yl)acetic acid (pH 6.2, 30°C, ALR2) [Yang 2012]; 0.0000435 mM for 2-(7-bromo-3-(4-bromophenoxy)-2-oxoquinoxalin-1(2H)-yl)acetic acid (pH 6.2, 30°C, ALR2) [Yang 2012]; 0.000045 mM for 2-(3-(4-bromo-2-fluorophenoxy)-2-oxoquinoxalin-1(2H)-yl)acetic acid (pH 6.2, 30°C, ALR2) [Yang 2012]; 0.0000463 mM for 2-(3-(4-bromo-2-fluorophenoxy)-6-chloro-2-oxoquinoxalin-1(2H)-yl)acetic acid (pH 6.2, 30°C, ALR2) [Yang 2012]; 0.0000493 mM for 2-(3-(4-bromophenoxy)-6-fluoro-2-oxoquinoxalin-1(2H)-yl)acetic acid (pH 6.2, 30°C, ALR2) [Yang 2012]; 0.00007 mM for 2-(6-fluoro-3-(4-fluorophenoxy)-2-oxoquinoxalin-1(2H)-yl)acetic acid (pH 6.2, 30°C, ALR2) [Yang 2012]; 0.0000748 mM for 2-(3-(4-bromo-2-fluorophenoxy)-6-fluoro-2-oxoquinoxalin-1(2H)-yl)acetic acid (pH 6.2, 30°C, ALR2) [Yang 2012]; 0.000124 mM for 2-(3-((4-bromo-2-fluorophenyl)amino)-2-oxoquinoxalin-1(2H)-yl)-acetic acid (pH 6.2, 30°C, ALR2) [Yang 2012]; 0.00015 mM for 2-(3-((4-bromophenyl)amino)-2-oxoquinoxalin-1(2H)-yl)acetic acid (pH 6.2, 30°C, ALR2) [Yang 2012]

References:
[Mylari 2005] Mylari, B.L.; Armento, S.J.; Beebe, D.A.; Conn, E.L.; Coutcher, J.B.; Dina, M.S.; OGorman, M.T.; Linhares, M.C.; Martin, W.H.; Oates, P.J.; Tess, D.A.; Withbroe, G.J.; Zembrowski, W.J. A novel series of non-carboxylic acid, non-hydantoin inhibitors of aldose reductase with potent oral activity in diabetic rat models: 6-(5-chloro-3-methylbenzofuran-2-sulfonyl)-2H-pyridazin-3-one and congeners (2005), J. Med. Chem., 48, 6326-6339.
[Da Settimo 2005b] Da Settimo, F.; Primofiore, G.; La Motta, C.; Sartini, S.; Taliani, S.; Simorini, F.; Marini, A.M.; Lavecchia, A.; Novellino, E.; Boldrini, E. Naphtho[1,2-d]isothiazole acetic acid derivatives as a novel class of selective aldose reductase inhibitors (2005), J. Med. Chem., 48, 6897-6907.
[Jang 2007] Jang, D.S.; Lee, G.Y.; Kim, Y.S.; Lee, Y.M.; Kim, C.S.; Yoo, J.L.; Kim, J.S. Anthraquinones from the seeds of Cassia tora with inhibitory activity on protein glycation and aldose reductase (2007), Biol. Pharm. Bull., 30, 2207-2210.
[Lee 2008a] Lee, Y.S.; Kang, Y.H.; Jung, J.Y.; Kang, I.J.; Han, S.N.; Chung, J.S.; Shin, H.K.; Lim, S.S. Inhibitory constituents of aldose reductase in the fruiting body of Phellinus linteus (2008), Biol. Pharm. Bull., 31, 765-768.
[Alexiou 2008] Alexiou, P.; Nicolaou, I.; Stefek, M.; Kristl, A.; Demopoulos, V.J. Design and synthesis of N-(3,5-difluoro-4-hydroxyphenyl)benzenesulfonamides as aldose reductase inhibitors (2008), Bioorg. Med. Chem., 16, 3926-3932.
[Stefek 2008] Stefek, M.; Snirc, V.; Djoubissie, P.O.; Majekova, M.; Demopoulos, V.; Rackova, L.; Bezakova, Z.; Karasu, C.; Carbone, V.; El-Kabbani, O. Carboxymethylated pyridoindole antioxidants as aldose reductase inhibitors: Synthesis, activity, partitioning, and molecular modeling (2008), Bioorg. Med. Chem., 16, 4908-4920.
[Bozdag-Duendar 2008] Bozdag-Duendar, O.; Evranos, B.; Das-Evcimen, N.; Sarikaya, M.; Ertan, R. Synthesis and aldose reductase inhibitory activity of some new chromonyl-2,4-thiazolidinediones (2008), Eur. J. Med. Chem., 43, 2412-2417.
[Das-Evcimen 2008] Das-Evcimen, N.; Bozdag-Dundar, O.; Sarikaya, M.; Ertan, R. In vitro aldose reductase inhibitory activity of some flavonyl-2,4-thiazolidinediones (2008), J. Enzyme Inhib. Med. Chem., 23, 297-301.
[Wang 2007] Wang, S.; Yan, J.; Hao, D.; Niu, X.; Cheng, M. Synthesis and activity of a new series of (Z)-3-phenyl-2-benzoylpropenoic acid derivatives as aldose reductase inhibitors (2007), Molecules, 12, 885-895.
[Jung 2008a] Jung, H.A.; Yoon, N.Y.; Bae, H.J.; Min, B.S.; Choi, J.S. Inhibitory activities of the alkaloids from Coptidis Rhizoma against aldose reductase (2008), Arch. Pharm. Res., 31, 1405-1412.
[Endo 2009b] Endo, S.; Matsunaga, T.; Mamiya, H.; Hara, A.; Kitade, Y.; Tajima, K.; El-Kabbani, O. Characterization of a rat NADPH-dependent aldo-keto reductase (AKR1B13) induced by oxidative stress (2009), Chem. Biol. Interact., 178, 151-157.
[Lee 2009] Lee, S.J.; Park, W.H.; Park, S.D.; Moon, H.I. Aldose reductase inhibitors from Litchi chinensis Sonn (2009), J. Enzyme Inhib. Med. Chem., 24, 957-959.
[Ha 2009] Ha, D.T.; Ngoc, T.M.; Lee, I.; Lee, Y.M.; Kim, J.S.; Jung, H.; Lee, S.; Na, M.; Bae, K. Inhibitors of aldose reductase and formation of advanced glycation end-products in moutan cortex (Paeonia suffruticosa) (2009), J. Nat. Prod., 72, 1465-1470.
[Jung 2008b] Jung, H.A.; Yoon, N.Y.; Kang, S.S.; Kim, Y.S.; Choi, J.S. Inhibitory activities of prenylated flavonoids from Sophora flavescens against aldose reductase and generation of advanced glycation endproducts (2008), J. Pharm. Pharmacol., 60, 1227-1236.
[Kim 2010] Kim, N.H.; Kim, Y.S.; Lee, Y.M.; Jang, D.S.; Kim, J.S. Inhibition of aldose reductase and xylose-induced lens opacity by puerariafuran from the roots of Pueraria lobata (2010), Biol. Pharm. Bull., 33, 1605-1609.
[Lee 2010] Lee, Y.S.; Kim, S.H.; Jung, S.H.; Kim, J.K.; Pan, C.H.; Lim, S.S. Aldose reductase inhibitory compounds from Glycyrrhiza uralensis (2010), Biol. Pharm. Bull., 33, 917-921.
[Kato 2010] Kato, A.; Kobayashi, K.; Narukawa, K.; Minoshima, Y.; Adachi, I.; Hirono, S.; Nash, R.J. 6,7-Dihydroxy-4-phenylcoumarin as inhibitor of aldose reductase 2 (2010), Bioorg. Med. Chem. Lett., 20, 5630-5633.
[Pegklidou 2010] Pegklidou, K.; Koukoulitsa, C.; Nicolaou, I.; Demopoulos, V.J. Design and synthesis of novel series of pyrrole based chemotypes and their evaluation as selective aldose reductase inhibitors. A case of bioisosterism between a carboxylic acid moiety and that of a tetrazole (2010), Bioorg. Med. Chem., 18, 2107-2114.
[Stefek 2011] Stefek, M.; Tsantili-Kakoulidou, A.; Milackova, I.; Juskova, M.; Snirc, V.; Triantos, N. (2-Benzyl-2,3,4,5-tetrahydro-1H-pyrido[4,3-b]indol-8-yl)-acetic acid: an aldose reductase inhibitor and antioxidant of zwitterionic nature (2011), Bioorg. Med. Chem., 19, 7181-7185.
[Yang 2012] Yang, Y.; Zhang, S.; Wu, B.; Ma, M.; Chen, X.; Qin, X.; He, M.; Hussain, S.; Jing, C.; Ma, B.; Zhu, C. An efficient synthesis of quinoxalinone derivatives as potent inhibitors of aldose reductase (2012), ChemMedChem, 7, 823-835.
[Zheng 2012a] Zheng, X.; Zhang, L.; Chen, W.; Chen, Y.; Xie, W.; Hu, X. Partial inhibition of aldose reductase by nitazoxanide and its molecular basis (2012), ChemMedChem, 7, 1921-1923.
[Papastavrou 2017] Papastavrou, N.; Chatzopoulou, M.; Ballekova, J.; Cappiello, M.; Moschini, R.; Balestri, F.; Patsilinakos, A.; Ragno, R.; Stefek, M.; Nicolaou, I. Enhancing activity and selectivity in a series of pyrrol-1-yl-1-hydroxypyrazole-based aldose reductase inhibitors The case of trifluoroacetylation (2017), Eur. J. Med. Chem., 130, 328-335 .
[Yang 2019] Yang, Y.; Yang, Q.; Yu, J.; Wan, W.; Wei, X. Characterization of structural requirement for binding of gigantol and aldose reductase (2019), Front. Biosci. (Landmark Ed.), 24, 1024-1036 .
[Alim 2017] Alim, Z.; Kilinc, N.; Sengul, B.; Beydemir, S. Mechanism of capsaicin inhibition of aldose reductase activity (2017), J. Biochem. Mol. Toxicol., 31, e21898 .
[Lee 2017] Lee, H.E.; Kim, J.A.; Whang, W.K. Chemical constituents of smilax China l. stems and their inhibitory activities against glycation, aldose reductase, alpha-glucosidase, and lipase (2017), Molecules, 22, 451 .
[Celestina 2019] Celestina, S.K.; Sundaram, K.; Ravi, S. Novel derivatives of rhodanine-3-hippuric acid as active inhibitors of aldose reductase synthesis, biological evaluation, and molecular docking analysis (2019), Russ. J. Bioorg. Chem., 45, 405-415 .